Text mining of the figure suggests these Homo sapiens genes: GLUL, ALAD, LCT, MTOR, MAPK3, AKT2, FOSL2, SOD2, NOX4, IGF2, AGER, BCL2, OPRM1, FASN, PLAU, CHRM2, CHRM4, F10, F2, SELE, CDK6, MMP2, IL6, ACHE, PPARG, IK, CISH, CSP2, AR, VEGFA, AMY2A, FOS, RELA, PRKCD, JUN, NOS2, PTGS2, LYZ, PRKCE, BIK, MAOB, RXRA, GFAP, PGR, CCNA2, MAOA, SELP, NCOA1, NR3C2, NCOA2

Caption: Active compound-potential target network. The C-T network was constructed by active compounds and their potential targets. The red ellipses represent the 29 active compounds, and the blue ellipses represent the 170 potential targets on which the compounds act.
Paper: Radix Rehmanniae and Corni Fructus against Diabetic Nephropathy via AGE-RAGE Signaling Pathway. Jing Chen, et al. J Diabetes Res. 2020;2020:8358102. PMC7725584, F2
Pathway figure: Active compound-potential target network
